A drug

Properties
Formula: C2H3O2. 3H2O. Na
Exact mass: 136.0348
Mol weight: 136.08

Efficacy
Pharmaceutic aid (in dialysis solutions)

Name of this drug: Sodium acetate (USP)
KEGG drug D01779
Also called: Sodium acetate hydrate (JP19); Sodium acetate trihydrate

Classification
Anatomical Therapeutic Chemical (ATC) classification > B BLOOD AND BLOOD FORMING ORGANS > B05 BLOOD SUBSTITUTES AND PERFUSION SOLUTIONS > B05X I.V. SOLUTION ADDITIVES > B05XA Electrolyte solutions > B05XA08 Sodium acetate
USP drug classification > Electrolytes/Minerals/Metals/Vitamins > Electrolyte/ Mineral Replacement > Sodium
Drugs listed in the Japanese Pharmacopoeia > Chemicals

Comment
ATC code: B05XA08
Product: D01779<US>

Cross-references
CAS: 6131-90-4
PubChem: 7848841
ChEBI: 32138
LigandBox: D01779
J-GLOBAL: J138.853C
